Organism: Homo sapiens

Regulation collected from pathway and interaction resources:
1. Signalling regulators without a cited paper, each activates [this gene product]: CDKL5 [Wang]
2. Binding partners, no direction known: COQ9 [HPRD, SPIKE; PMID 16169070]; CTBP1 [HPRD, Lit-BM-17; PMID 12565893]; SMARCA2 [HPRD, SPIKE; PMID 12437990, 17145710]

Intercellular roles and location: intracellular

Target: ACTL6B
Identifier: O94805
Protein name: Actin-like protein 6B